Organism: Plasmodium falciparum 3D7
Source: Malaria Parasite Metabolic Pathways (MPMP)

Roles in the map and the genes that fill them:
- DNA-directed RNA polymerase III subunit RPC5, putative: PF3D7_1458800
- Pol I - 1 (EC 2.7.7.6): PF3D7_0303300 (DNA-directed RNA polymerases I, II, and III subunit RPABC2, putative); PF3D7_0509400 (RNA polymerase I)
- Pol I - 2 (EC 2.7.7.6): PF3D7_1134700 (DNA-directed RNA polymerase I subunit RPA2, putative)
- Pol II - 1 (EC 2.7.7.6): PF3D7_0318200 (DNA-directed RNA polymerase II subunit RPB1)
- Pol II - 10 (EC 2.7.7.6): PF3D7_0708100 (DNA-directed RNA polymerases I, II, and III subunit RPABC5, putative)
- Pol II - 11 (EC 2.7.7.6): PF3D7_1304900 (DNA-directed RNA polymerase II subunit RPB11, putative)
- Pol II - 12: PF3D7_1342700 (DNA-directed RNA polymerases I, II, and III subunit RPABC4, putative)
- Pol II - 2 (EC 2.7.7.6): PF3D7_0215700 (DNA-directed RNA polymerase II subunit RPB2)
- Pol II - 3 (EC 2.7.7.6): PF3D7_0923000 (DNA-directed RNA polymerase II subunit RPB3)
- Pol II - 4 (EC 2.7.7.6): PF3D7_0205500 (DNA-directed RNA polymerase II 16 kDa subunit, putative)
- Pol II - 5 (EC 2.7.7.6): PF3D7_1364800 (DNA-directed RNA polymerases I, II, and III subunit RPABC1, putative)
- Pol II - 6 (EC 2.7.7.6): PF3D7_0303300 (DNA-directed RNA polymerases I, II, and III subunit RPABC2, putative)
- Pol II - 7 (EC 2.7.7.6): PF3D7_1027400 (DNA-directed RNA polymerase II subunit RPB7, putative)
- Pol II - 8 (EC 2.7.7.6): PF3D7_1213700 (DNA-directed RNA polymerases I, II, and III subunit RPABC3, putative)
- Pol II - 9 (EC 2.7.7.6): PF3D7_0110400 (DNA-directed RNA polymerase II subunit RPB9, putative)
- Pol III - 1 (EC 2.7.7.6): PF3D7_1329000 (DNA-directed RNA polymerase III subunit RPC1, putative)
- Pol III - 11: PF3D7_0206600 (DNA-directed RNA polymerase III subunit RPC10, putative)
- Pol III - 19 (EC 2.7.7.6): PF3D7_1415200 (DNA-directed RNA polymerases I and III subunit RPAC2, putative)
- Pol III - 2 (EC 2.7.7.6): PF3D7_1206600 (DNA-directed RNA polymerase III subunit RPC2, putative)
- Pol III - 25 (EC 2.7.7.6): PF3D7_1104700 (DNA-directed RNA polymerase III subunit RPC8, putative)
- Pol III - 39 (EC 2.7.7.6): PF3D7_1421400 (DNA-directed RNA polymerase III subunit RPC6, putative)
- Pol III - 4 (EC 2.7.7.6): PF3D7_1463400 (DNA-directed RNA polymerase III subunit RPC4, putative)
- Pol III - 5 (EC 2.7.7.6): PF3D7_1143300 (DNA-directed RNA polymerases I and III subunit RPAC1, putative)
- RNA Pol III- 4 (EC 2.7.7.6): PF3D7_1463400 (DNA-directed RNA polymerase III subunit RPC4, putative)

Pathway name: The structures of RNA polymerases

Category: Genetic Information Processing > Transcription- Biogenesis of RNA
